Candidate Homo sapiens genes, from OCR of the figure and alias matching: UNG, OGG1, NEIL1, PNKP, PARG, XRCC1, FEN1, PCNA, LIG1
Candidate Mus musculus genes, from OCR of the figure and alias matching: Ung, Ogg1, Neil1, Pnkp, Parg, Xrcc1, Fen1, Pcna, Lig1

Caption: (A) Base damage (red flag) is recognised by one of 11 damage-specific DNA glycosylases that are monofunctional (removes base creating an AP site); bifunctional (removes base and cleaves phosphodiester backbone 3′ to the lesion) or Nei-like (cleaves phosphodiester bond either side of lesion). APE1 incises the AP site, or removes the 3′-α,β-unsaturated aldehyde remaining from bifunctional DNA glycosylase action. PNKP is required to remove 3′-phosphate termini following Nei-like DNA base excision. At this stage, PARP1 recognises SSB/gap intermediates protecting these from degradation, and facilitates repair through protein recruitment. Polβ through its lyase activity excises the 5′-dRP moiety, and simultaneously fills the one nucleotide gap (green nucleotide). XRCC1-LigIIIα complex interacts with Polβ and repairs the remaining nick in the DNA, thus completing SP-BER. (B) When the 5′-DNA end is not amenable to Polβ, LP-BER is employed. A polymerase switch to Polδ/ε stimulates strand displacement and creates a 2–8 nucleotide 5′-flap. FEN1 cleaves the flap and LigI ligates the subsequent nick, both of which are stimulated by the PCNA clamp slider. Each enzymatic step of the pathway can be targeted by small molecule inhibitors, as indicated by the red cross.
Paper: Base excision repair and its implications to cancer therapy. Gabrielle J. Grundy, et al. Essays Biochem. 2020 Oct;64(5):831-843. PMC7588666, F1
Pathway figure: Base excision repair and its implications to cancer therapy
